MYO7A
Organism: Homo sapiens

Complexes listed under this subunit:
1. MYO7A, USH1C [PDB; PDB:5mv9]
2. MYO7A-PDZD7 complex: MYO7A, PDZD7 [CORUM; PMID 27525485]
3. TIP-LINK complex: MYO7A, USH1G, PCDH15, CDH23, USH1C [SIGNOR]